EC 3.1.26.12: ribonuclease E (BRENDA) (part 2 of 4)

Mudd, E.A.; Higgins, C.F. Escherichia coli endoribonuclease RNase E: autoregulation of expression and site-specific cleavage of mRNA (1993), Mol. Microbiol., 9, 557-568.
Organisms: Escherichia coli
Protein: gene rne or ams
Natural substrates and products: ompA mRNA + H2O -> ? (ompA at a site which is rate determining for degradation and also cleaved by RNase K); rne mRNA + H2O -> ? (the enzyme autoregulates its expression by cleavage and processing of its own rne mRNA)
Substrates and products: the enzyme autoregulates its expression by cleavage and processing of its own rne mRNA; ompA mRNA + H2O -> ? (processing)
Metals and ions: Mn2+ (enzyme assay in presence of 1 mM MnCl2); NH4Cl (enzyme assay in presence of 0.1 M NH4Cl)
Post-translational modification: proteolytic modification (the recombinant enzyme is cleaved from an active 180 kDa form to active about 70 kDa and 60 kDa fragments during purification)
Variants: mutation of gene rne affect the rate of mRNA decay in vivo, construction of a truncated 110 kDa mutant enzyme
Subunits: x * 180000, unprocessed active enzyme, SDS-PAGE
Molecular weight: 180000 Da (x * 180000, unprocessed active enzyme, SDS-PAGE)
pH optimum: 8 (assay at)
Temperature optimum: 30 °C (assay at)
Cloning: expression in wild-type rne cells and in thermosensitive mutant rne-50 and rne-3071 cells, overexpression of truncated 110 kDa mutant enzyme in rne50 cells
Purification: recombinant wild-type enzyme and truncated mutant enzyme, partially
Names used: endoribonuclease RNase E

Mackie, G.A. Ribonuclease E is a 5'-end-dependent endonuclease (1998), Nature, 395, 720-723.
Organisms: Escherichia coli, Escherichia coli CF 881
Protein: gene rne [Escherichia coli, Escherichia coli CF 881]
Natural substrates and products: 9S rRNA precursor + H2O -> 5S rRNA + ? [Escherichia coli, Escherichia coli CF 881]; rpsT mRNA + H2O -> ? (the substrate encodes the ribosomal protein S20) [Escherichia coli, Escherichia coli CF 881]
Substrates and products: 9S rRNA precursor + H2O -> 5S rRNA + ? (very low activity with a covalently closed circular variant of the substrate compared to the linear one, overview) [Escherichia coli, Escherichia coli CF 881]; ribonuclease E is a 5'-end-dependent, single-strand-specific endonuclease that initiates the selective decay of mRNA having regulatory function, regulation of mRNA levels in response to environment, the enzyme proceeds in a 5' to 3' direction, the enzyme shows high activity with 5' monophosphorylated RNA, but low activity with 5' triphosphorylated RNA, poor activity with circular RNA substrates, overview [Escherichia coli, Escherichia coli CF 881]; rpsT mRNA + H2O -> ? (the substrate encodes the ribosomal protein S20, very low activity with a covalently closed circular variant of the substrate compared to the linear one, overview) [Escherichia coli, Escherichia coli CF 881]
Inhibitors (-): anti-sense deoxynucleotide constructs complementary to the 5' end sequences of RNA substrates reduce the enzyme activity [Escherichia coli]
Localisation: the enzyme is localized in a multi-protein complex, the RNA degradosome [Escherichia coli]
Subunits: the enzyme is localized in a multi-protein complex, the RNA degradosome [Escherichia coli]
Purification: native degradosomes from strain CF881, which lacks RNase I, further electrophoretically purification of Rne protein [Escherichia coli]
Names used: ribonuclease E [Escherichia coli]; RNase E [Escherichia coli]; Rne protein [Escherichia coli]

Callaghan, A.J.; Marcaida, M.J.; Stead, J.A.; McDowall, K.J.; Scott, W.G.; Luisi, B.F. Structure of Escherichia coli RNase E catalytic domain and implications for RNA turnover (2005), Nature, 437, 1187-1191.
Organisms: Escherichia coli
Protein: rne (P21513) (gene rne)
Reaction and mechanism: endonucleolytic cleavage of single-stranded RNA in A- and U-rich regions (catalytic mechanism, the 10-mer and 13-mer RNAs are bound entirely by one tetramer, while the 15-mer RNA is long enough for it to be shared between two different tetramers in the crystal lattice, and this RNA extends from the 5' sensing pocket of one tetramer into the binding channel and catalytic site of a symmetry-related tetramer. Two molecules of 15-mer RNA pass each other in antiparallel orientations and form a highly distorted duplex, Asp 303 and Asp 346 might act as general bases to activate the attacking water)
Natural substrates and products: the enzyme is essential for regulation of mRNA turnover by specific processing and degradation and is involved in regulation of cell homeostasis, growth and development; the balance and composition of the transcript population is affected by RNase E, an essential endoribonuclease that not only turns over RNA but also processes certain key RNA precursors
Substrates and products: 5'GGGA(D-dT)CAGUAUUU-fluorescein + H2O -> ? (5' monophosphorylated, 3' fluorescein-labeled synthetic substrate with protective 2'-O-methyl groups at all positions based on the 5' cleavage site of RNA I); structural features required for RNA turnover, the enzyme attacks the 5' terminus of RNA substrates, RNA recognition mechanism, RNA-binding channel formed by the catalytic domain tetramer, cleavage site structure, and reaction mechanism, overview; endonucleolytic cleavage as selective processing via allosteric intermediates of RNA substrates, the catalytic activity is influenced by the 5'-end of the substrate, four subunits of RNase E catalytic domain are organized in an interwoven quaternary structure required for catalytic activity, catalytic site structure, overview; RNA I + H2O -> ? (5' cleavage site)
Metals and ions: Mg2+; Mg2+ (required, optimal at 15-25 mM in a buffer containing 100 mM NaCl, bound by ligands D346, N305, and D303, one ion bound per catalytic domain dimer, two ions per catalytic domain tetramer, three-dimensional structure model); Zn2+ (one ion bound per catalytic domain dimer, two ions per catalytic domain tetramer, three-dimensional structure model)
Localisation: the enzyme is localized in a multi-protein complex, the RNA degradosome
Variants: D303N (site-directed mutagenesis of a residue located on the surface of the subdomain of RNase E, the mutant shows about 25fold reduced catalytic activity but almost unaltered RNA binding compared to the wild-type enzyme); D346N (site-directed mutagenesis of a residue located on the surface of the subdomain of RNase E, the mutant shows about 25fold reduced catalytic activity but almost unaltered RNA binding compared to the wild-type enzyme); F57A (site-directed mutagenesis of a residue located at the hydrophobic pocket on the surface of the S1 domain, the mutant shows about 50fold reduced catalytic activity compared to the wild-type enzyme); F67A (site-directed mutagenesis of a residue located at the hydrophobic pocket on the surface of the S1 domain, the mutant shows about 50fold reduced catalytic activity compared to the wild-type enzyme); L112A (site-directed mutagenesis of a residue located at the hydrophobic pocket on the surface of the S1 domain, the mutant shows about 50fold reduced catalytic activity compared to the wild-type enzyme); N305D (site-directed mutagenesis of a residue located on the surface of the subdomain of RNase E, the mutant shows reduced catalytic activity compared to the wild-type enzyme); N305L (site-directed mutagenesis of a residue located on the surface of the subdomain of RNase E, the mutant shows reduced catalytic activity compared to the wild-type enzyme)
Subunits: the enzyme is localized in a multi-protein complex, the RNA degradosome, RNase E S1 catalytic domain structure analysis, structure-function relationship, 4 catalytic domains associate in an interwoven quarternary structure, the catalytic domain structure is structurally congruent to a deoxyribonuclease, the N-terminal half harbors the catalytic domain, while the C-terminal half is involved in interaction with the other protein components of the degradosome, i.e. RNA helicase, enolase, and PNPase; tetramer (the catalytic domain of RNase E forms a homotetramer with a molecular mass of roughly 260 kDa)
Molecular weight: 260000 Da (tetrameric catalytic domains, gel filtration)
pH optimum: 7.9 (assay at); 8.3
Temperature optimum: 37 °C (assay at)
Crystal structure: X-ray diffraction structure determination and analysis at 2.9 A resolution
Cloning: expression of His-tagged wild-type and mutant catalytic domains
Purification: recombinant His-tagged wild-type and mutant catalytic domains by nickel affinity chromatography
Names used: RNase E

Walsh, A.P.; Tock, M.R.; Mallen, M.H.; Kaberdin, V.R.; von Gabain, A.; McDowall, K.J. Cleavage of poly(A) tails on the 3'-end of RNA by ribonuclease E of Escherichia coli (2001), Nucleic Acids Res., 29, 1864-1871.
Organisms: Escherichia coli, Escherichia coli BRL2288
Substrates and products: RNA + H2O -> ? (the enzyme or its isolated N-terminal catalytic domain cleave poly(A) tails on the 3' end of RNA substrates, the RNA degradosome cleaves 3' poly(A) tails of RNA irrespective of the 5' phosphorylation status, while the purified RNase E shows high preference for 5'-monophosphorylated RNA substrates, and low activity with 5'-triphosphate RNA, N-terminal ribonucleolytic domain RTD-RNase E is the catalytic domain and sufficient for activity) [Escherichia coli, Escherichia coli BRL2288]
Metals and ions: Mg2+ [Escherichia coli]
Inhibitors (-): the enzyme is not inhibitable by commercially available RNase A inhibitor [Escherichia coli]
Localisation: the enzyme is part of the RNA degradosome multi-protein complex, which also contains enolase, RhlB, and PNPase [Escherichia coli]
Subunits: N-terminal ribonucleolytic domain RTD-RNase E is the catalytic domain and sufficient for activity [Escherichia coli]
pH optimum: 7.6 (assay at) [Escherichia coli]
Temperature optimum: 37 °C (assay at) [Escherichia coli]
Cloning: expression of His-tagged full-length wild-type RNase E and His-tagged N-terminal ribonucleolytic domain RTD-RNase E, residues 1-498, in strain BL21(DE3) [Escherichia coli]
Purification: native RNA degradosome from strain BRL2288, recombinant His-tagged full-length wild-type RNase E and His-tagged N-terminal ribonucleolytic domain RTD-RNase E from strain BL21(DE3) by metal affinity chromatography [Escherichia coli]
Names used: ribonuclease E [Escherichia coli]; RNase E [Escherichia coli]

Kaberdin, V.R. Probing the substrate specificity of Escherichia coli RNase E using a novel oligonucleotide-based assay (2003), Nucleic Acids Res., 31, 4710-4716.
Organisms: Escherichia coli
Substrates and products: 5'-labeled RNA oligonucleotides + H2O -> ? (synthetic RNA substrate variants based on known enzyme RNA substrate sequences, recombinant Rne498 catalytic domain, cleavage site specificity, overview); 5'AUCAAAGAAA + H2O -> 5'AUCAAAGA + AA (5'-labeled synthetic RNA substrate, modified 9S RNA sequence, recombinant Rne498 catalytic domain, no activity with the wild-type 9S RNA sequence 5'AUCAAAUAAA and with modified sequence 5'AUCAGAUAAA); 5'AUCAAGUAAA + H2O -> 5'AUCAAGU + AAA (low activity, 5'-labeled synthetic RNA substrate, modified 9S RNA sequence, recombinant Rne498 catalytic domain, no activity with the wild-type 9S RNA sequence 5'AUCAAAUAAA and with modified sequence 5'AUCAGAUAAA); 5'AUCGAAUAAA + H2O -> 5'AUCGA + AUAAA (5'-labeled synthetic RNA substrate, modified 9S RNA sequence, recombinant Rne498 catalytic domain, no activity with the wild-type 9S RNA sequence 5'AUCAAAUAAA and with modified sequence 5'AUCAGAUAAA); identification of specific sequence determinants that either facilitate or impede the recognition and cleavage of RNA by the enzyme, RNA-enzyme interactions, overview
Specific activity: validation of an oligonucleotide-based assay method, overview
Subunits: RNase E is a multi-domain enzyme
Cloning: gene rne, expression of the isolated, His-tagged catalytic domain Rne498, comprising residues 1-498, in strain BL21(DE3)
Purification: recombinant isolated, His-tagged catalytic domain Rne498 from strain BL21(DE3) by metal affinity chromatography and dialysis to homogeneity
Application: analysis (the enzyme can be a model for investigation of the action of site specific nucleases)
Names used: RNase E

Afonyushkin, T.; Vecerek, B.; Moll, I.; Blasi, U.; Kaberdin, V.R. Both RNase E and RNase III control the stability of sodB mRNA upon translational inhibition by the small regulatory RNA RyhB (2005), Nucleic Acids Res., 33, 1678-1689.
Organisms: Escherichia coli
Protein: several strains
Natural substrates and products: both RNase E and RNase III control the stability of sodB mRNA upon translational inhibition by the small regulatory RNA RyhB, iron-dependent variations in the steady-state concentration and translatability of sodB mRNA are modulated by the small regulatory RNA RyhB, the RNA chaperone Hfq, and RNase E, decay of sodB mRNA is retarded upon inactivation of RNaseE in vivo, mechanism, modelling, overview; sodB mRNA + H2O -> ? (RNase E and RNase III are required for sodB RNA decay in vivo)
Substrates and products: endonulceolytic cleavage of sodB mRNA -> ? (the enzyme cleaves within the sodB 5'-untranslated region in vitro, thereby removing the 5' stem-loop structure that facilitates Hfq and ribosome binding, RNase E cleavage can also occur at a cryptic site that becomes available upon sodB 5'-UTR/RyhB base pairing); sodB192 mRNA + H2O -> ? (cleavage of the 5'-untranslated region in vitro thereby removing the stem loop structure that facilitates Hfq and ribosome binding, additional cleavage at a cryptic site, that becomes available upon sodB5'-UTR/RyhB base pairing, RyhB is a small regulatory RNA involved in sodB translation control, overview)
Metals and ions: Mg2+; Mg2+ (required); NH4Cl
Activators (+): chaperone Hfq (plays an important role in facilitating the interaction ofRyhB with sodB mRNA, Hfq is not tightly retained by the RyhB-sodB mRNA complex and can be released from it through interaction with other RNAs added in trans); Hfq (a factor binding to the sodB RNA and facilitating cleavage due to induced conformational changes within the 5'-UTR, overview)
pH optimum: 7.5 (assay at)
Temperature optimum: 37 °C (assay at)
Names used: RNase E

Jiang, X.; Belasco, J.G. Catalytic activation of multimeric RNase E and RNase G by 5'-monophosphorylated RNA (2004), Proc. Natl. Acad. Sci. USA, 101, 9211-9216.
Organisms: Escherichia coli
Substrates and products: 5'-hydroxylated fluorogenic oligonucleotide + H2O -> ?; 5'-monophosphorylated fluorogenic oligonucleotide + H2O -> ?; fluorogenic oligonucleotides + H2O -> ? (5' monophosphorylated or 5' hydroxylated substrates, P-BR14-FD or OH-BR14-FD); RNase E shows preference for 5' monophosphorylated RNA substrates rather than RNA with a triphosphate or hydroxyl at the 5' end, the enzyme needs to be in a multimeric state for activation by 5' monophosphorylated RNA substrates; RNA I.26 + H2O -> ? (5' mono- or triphosphorylated, or 5' hydroxylated substrate)
Metals and ions: Mg2+ (required); NaCl (stimulates at 20 mM)
Activators (+): 5' monphosphorylation of RNA substrates increases the enzyme activity
KM: kinetics of the reaction with 5' monophosphorylated RNA substrates; 0.00023 mM for 5' monophosphorylated fluorogenic oligonucleotide (pH 7.5, 25°C, recombinant N-terminal domain); 0.00033 mM for 5' hydroxylated fluorogenic oligonucleotide (pH 7.5, 25°C, recombinant N-terminal domain)
kcat: 0.014 s-1 for 5' monophosphorylated fluorogenic oligonucleotide (pH 7.5, 25°C, recombinant N-terminal domain); 0.015 s-1 for 5' hydroxylated fluorogenic oligonucleotide (pH 7.5, 25°C, recombinant N-terminal domain)
Specific activity: development of a highly sensitive quantitative assay method using fluorescent 5' monophosphorylated RNA substrates
Subunits: the enzyme needs to be in a multimeric state for activation by 5' monophosphorylated RNA substrates, possible multimerization mechanism dependent on 5' activation, overview
pH optimum: 7.5 (assay at)
Temperature optimum: 25 °C (assay at)
Cloning: expression of N-terminal enzyme half, comprising residues 1-499, as C-terminally His6- and Myc-tagged or maltose-binding protein-fused protein in strain BL21(DE3)
Purification: recombinant C-terminally His6- and Myc-tagged N-terminal enzyme half and maltose-binding protein-fused N-terminal half from strain BL21(DE3) by affinity chromatography on a metal chelating resin and an amylose resin, respectively
Names used: RNase E

Feng, Y.; Vickers, T.A.; Cohen, S.N. The catalytic domain of RNase E shows inherent 3' to 5' directionality in cleavage site selection (2002), Proc. Natl. Acad. Sci. USA, 99, 14746-14751.
Organisms: Escherichia coli
Protein: gene rne
Substrates and products: BR13 RNA + H2O -> ? (synthetic RNA substrate, the cleavage site is GGGACAGUAUUUG); BR13N RNA + H2O -> ? (synthetic RNA substrate, the cleavage site is GGGACAGUCUGUG); the catalytic domain of the multifunctional endoribonuclease determines inherent 3' to 5' directionality in cleavage site selection, cleavage site sequences overview; RNA I + H2O -> ?
Metals and ions: Mg2+; NaCl (present in enzyme assay at 10 mM)
Activators (+): 5' monophosphorylation increases the enzyme activity via altered binding of the catalytic domain N-Rne
Inhibitors (-): 2'-O-methyl nucleotide substitutions in the synthetic RNA substrate, e.g. in RNA BR13-13M, inhibit the enzyme
Subunits: the N-terminal region N-Rne contains the catalytic domain
pH optimum: 8 (assay at)
Temperature optimum: 30 °C (assay at)
Cloning: gene rne, overexpression in strain BL21(DE3) as His-tagged enzyme
Purification: recombinant His-tagged enzyme from strain BL21(DE3)
Names used: RNase E

Li, Z.; Deutscher, M.P. RNase E plays an essential role in the maturation of Escherichia coli tRNA precursors (2002), RNA, 8, 97-109.
Organisms: Escherichia coli K-12, Escherichia coli K-12 CA244
Protein: gene rne [Escherichia coli K-12, Escherichia coli K-12 CA244]
Natural substrates and products: RNase E plays an essential role in the maturation of tRNA precursors, cleavage site and maturation process modeling, overview [Escherichia coli K-12, Escherichia coli K-12 CA244]; tRNAArgHisLeuPro precursor + H2O -> tRNAArg + tRNAHis + tRNALeu + tRNAPro + ? (polycistronic transcript, maturation, overview) [Escherichia coli K-12, Escherichia coli K-12 CA244]; tRNAGlyCysLeu precursor + H2O -> tRNAGly + tRNACys + tRNALeu + ? (polycistronic transcript, maturation, cleavage downstream of each tRNA, overview) [Escherichia coli K-12, Escherichia coli K-12 CA244]; tRNATyr precursor + H2O -> tRNATyr + ? (maturation, cleavage of the tyrT transcript, containing two tRNATyr1 sequences separated by a 209-nt spacer region plus a downstream mRNA, at three sites in the speacer region, overview) [Escherichia coli K-12]
Substrates and products: tRNAArgHisLeuPro precursor + H2O -> tRNAArg + tRNAHis + tRNALeu + tRNAPro + ? (polycistronic transcript, maturation) [Escherichia coli K-12, Escherichia coli K-12 CA244]; tRNAGlyCysLeu precursor + H2O -> tRNAGly + tRNACys + tRNALeu + ? (polycistronic transcript, maturation, cleavage downstream of each tRNA) [Escherichia coli K-12, Escherichia coli K-12 CA244]; tRNATyr precursor + H2O -> tRNATyr + ? (maturation, cleavage of the tyrT transcript, containing two tRNATyr1 sequences separated by a 209-nt spacer region plus a downstream mRNA, at three sites in the spacer region) [Escherichia coli K-12]; tRNATyrsu3+ + H2O -> tRNATyrsu3+ + ? (a construct of 404 nucleotides containing a leader sequence and the amber suppressor form of tRNATyr) [Escherichia coli K-12]
Metals and ions: Mg2+ [Escherichia coli K-12]
Variants: generation of RNase E-defective mutants and of RNase E/RNase P double mutants, inactivation leads to accumulation of uncleaved tRNA precursors, overview [Escherichia coli K-12]
pH optimum: 7.5 (assay at) [Escherichia coli K-12]
Temperature optimum: 30 °C (assay at) [Escherichia coli K-12]
Names used: RNase E [Escherichia coli K-12]

Lombo, T.B.; Kaberdin, V.R. RNA processing in Aquifex aeolicus involves RNase E/G and an RNase P-like activity (2008), Biochem. Biophys. Res. Commun., 366, 457-463.
Organisms: Aquifex aeolicus
Natural substrates and products: Aquifex aeolicus 9S rRNA + H2O -> ?; Escherichia coli M1 RNA + H2O -> ?; the bifunctional enzyme, exhibiting RNase E and RNase G activities, is involved in rRNA processing and maturation of tRNAs, that originated from polycistronic transcripts encoded by the Aquifex aeolicus tufA2 and rRNA operons, overview
Metals and ions: Mg2+
pH optimum: 7.4 (assay at)
Temperature optimum: 55 °C (assay at)
Names used: RNase E/G

Callaghan, A.J.; Redko, Y.; Murphy, L.M.; Grossmann, J.G.; Yates, D.; Garman, E.; Ilag, L.L.; Robinson, C.V.; Symmons, M.F.; McDowall, K.J.; Luisi, B.F. Zn-link: a metal-sharing interface that organizes the quaternary structure and catalytic site of the endoribonuclease, RNase E (2005), Biochemistry, 44, 4667-4675.
Organisms: Escherichia coli
Protein: rne (P21513)
Natural substrates and products: ribonuclease E is an essential hydrolytic endonuclease in Escherichia coli, and it plays a central role in maintaining the balance and composition of the messenger RNA population
Metals and ions: Mg2+; Zn2+ (catalytic activity does not require zinc directly but does require the quaternary structure, for which the metal is essential, binding and coordination site structure, overview)
Inhibitors (-): Diamide (treatment of the N-terminal catalytic domain with diamide causes complete loss of the zinc, but only slightly reduced activity as tetramer)
Variants: C404A (site-directed mutagenesis, mutation of a zinc binding residue, the mutant shows 200fold decreased activity relative to that of the wild-type enzyme for cleaving a 10-mer RNA substrate, and forms a dimer instead of a tetramer); C407A (site-directed mutagenesis, mutation of a zinc binding residue, the mutant shows 200fold decreased activity relative to that of the wild-type enzyme for cleaving a 10-mer RNA substrate, and forms a dimer instead of a tetramer)
Subunits: dimer (mutants C404A and C407A); RNase E is divided into domains of defined function and structure, the tetramer has two nonequivalent subunit interfaces, one of which is mediated by a single, tetrathiol-zinc complex, which we refer to as a Zn-link motif. One or both interfaces organize the active site, which is distinct from the primary site of RNA binding; tetramer (wild-type enzyme)
Molecular weight: 124000-132000 Da (MW of recombinant dimeric ribonuclease E N-terminal catalytic domains of mutants C404A and C407A by mass spectrometry, gel filtration, and sequence calculations, overview); 247500 Da (tetrameric wild-type ribonuclease E N-terminal catalytic domain, sequence calculation); 248800 Da (tetrameric wild-type ribonuclease E N-terminal catalytic domain, mass spectrometry); 270000 Da (about, tetrameric wild-type ribonuclease E N-terminal catalytic domain, gel filtration)
pH optimum: 8 (assay at)
Temperature optimum: 37 °C (assay at)
Cloning: expression of wild-type and mutant enzyme and N-terminal catalytic domains in Escherichia coli
Purification: native and recombinant ribonuclease E N-terminal catalytic domains from transformed Escherichia coli
Names used: RNase E

Ko, J.H.; Han, K.; Kim, Y.; Sim, S.; Kim, K.S.; Lee, S.J.; Cho, B.; Lee, K.; Lee, Y. Dual function of RNase E for control of M1 RNA biosynthesis in Escherichia coli (2008), Biochemistry, 47, 762-770.
Organisms: Escherichia coli
Protein: strain s JM109, MCE+, MCE-, KS2001, and KS2003
Natural substrates and products: upRNA + H2O -> ? (RNase E is a processing enzyme involved in 3' end formation of M1 RNA, and plays a dual role in processing and degradation to achieve tight control of M1 RNA biosynthesis)
Substrates and products: upRNA + H2O -> ? (M1 RNA, the gene product of rnpB, is the catalytic subunit of RNase P in Escherichia coli, M1 RNA is transcribed from a proximal promoter as pM1 RNA, a precursor M1 RNA, and then is processed at its 3' end by RNase E, the M1 RNA structural sequence in upRNA is much more vulnerable to the enzyme than the sequence in pM1 RNA, full-length enzyme and N-terminal domain of RNase E, cleavage patterns, overview)
Metals and ions: Mg2+
pH optimum: 8 (assay at)
Temperature optimum: 37 °C (assay at)
Names used: RNase E

Takada, A.; Umitsuki, G.; Nagai, K.; Wachi, M. RNase E is required for induction of the glutamate-dependent acid resistance system in Escherichia coli (2007), Biosci. Biotechnol. Biochem., 71, 158-164.
Organisms: Escherichia coli
Protein: gene rne-1
Natural substrates and products: RNase E is an essential endonuclease involved in the regulatory processing and/or degradation of tRNAs, rRNAs, and non-coding small RNAs as well as many mRNAs, the enzyme is regulated by an RNA-binding protein Hfq. RNase is required for induction of the glutamate-dependent acid resistance system in a RpoS-independent manner
Variants: rne-1 mutants show abolished regulatory protein GadY expression at 42°C, but normal RpoS expression, phenotypes of rne-1 and rne-1/hfq mutant strains, overview
Cloning: gene rne-1
Names used: RNase E

Shin, E.; Go, H.; Yeom, J.H.; Won, M.; Bae, J.; Han, S.H.; Han, K.; Lee, Y.; Ha, N.C.; Moore, C.J.; Sohlberg, B.; Cohen, S.N.; Lee, K. Identification of amino acid residues in the catalytic domain of RNase E essential for survival of Escherichia coli: functional analysis of DNase I subdomain (2008), Genetics, 179, 1871-1879.
Organisms: Escherichia coli
Protein: rne (P21513)
Reaction and mechanism: endonucleolytic cleavage of single-stranded RNA in A- and U-rich regions (molecular mechanism, residues A326 and L385 are involved in substrate binding)
Natural substrates and products: BR13 + H2O -> ? (endonucleolytic cleavage, BR13 is an oligoribonucleotide that contains the RNase E-cleaved sequence of RNA I); RNase E is an essential Escherichia coli endoribonuclease that plays a major role in the decay and processing of a large fraction of RNAs in the cell, overview; p23 RNA + H2O -> ? (endonucleolytic cleavage)
Variants: A326T (random mutagenesis, mutation in the DNase I subdomain, the mutant shows no detectable binding to p23 RNA due to a reduction in the substrate-binding ability); I41N (random mutagenesis, mutation in the SI subdomain, the mutant shows no detectable binding to p23 RNA due to a reduction in the substrate-binding ability); L385P (random mutagenesis, mutation in the DNase I subdomain, the mutant shows no detectable binding to p23 RNA due to a reduction in the substrate-binding ability)
Names used: RNase E

Hankins, J.S.; Zappavigna, C.; Prudhomme-Genereux, A.; Mackie, G.A. Role of RNA structure and susceptibility to RNase E in regulation of a cold shock mRNA, cspA mRNA (2007), J. Bacteriol., 189, 4353-4358.
Organisms: Escherichia coli
Protein: strains MG1693 and CF881
Natural substrates and products: cspA mRNA + H2O -> ? (degradation of the cspA mRNA in vivo is very rapid at temperatures greater than 30°C, overview)
Substrates and products: cspA mRNA + H2O -> ? (cleavage at a single site in vitro between two stem-loops about 24 residues 3' to the termination codon and about 31 residues from the 3' end. The site of cleavage is independent of the temperature and largely independent of the phosphorylation status of the 5' end of cspA mRNA, overview)
Metals and ions: Mg2+
Localisation: the enzyme is part of the degradosome
Variants: the half-life of cspA mRNA is nearly twofold longer in rne-1 knockout strains KCB1008 and SK5665
Temperature optimum: 30 °C (assay at)
Names used: RNase E

Caruthers, J.M.; Feng, Y.; McKay, D.B.; Cohen, S.N. Retention of core catalytic functions by a conserved minimal ribonuclease E peptide that lacks the domain required for tetramer formation (2006), J. Biol. Chem., 281, 27046-27051.
Organisms: Escherichia coli, Haemophilus influenzae
Protein: gene rne [Escherichia coli]; rne (P44443) (gene rne) [Haemophilus influenzae]
Substrates and products: BR30M + H2O -> ? (endonucleolytic cleavage, a synthetic 30-mer oligoribonucleotide substrate containing 2'-O-methylated nucleotides at positions 16 and 17) [Escherichia coli, Haemophilus influenzae]
Metals and ions: Mg2+ [Escherichia coli, Haemophilus influenzae]
Variants: retention of core catalytic functions by a conserved minimal ribonuclease E peptide that lacks the domain required for tetramer formation, RNase E derivatives that are as short as 395 amino acid residues and that lack the Zn-link region shown previously to be essential for tetramer formation, residues 400-415, are catalytically active enzymes that retain the 5' to 3' scanning ability and cleavage site specificity characteristic of full-length RNase E and that also confer colony forming ability on rne null mutant bacteria. Further truncation leads to loss of these properties. A minimal catalytically active RNase E sequence proofs that a tetrameric quaternary structure is not required for RNase E to carry out its core enzymatic functions [Escherichia coli, Haemophilus influenzae]
pH optimum: 8 (assay at) [Escherichia coli, Haemophilus influenzae]
Temperature optimum: 30 °C (assay at) [Escherichia coli, Haemophilus influenzae]
Thermal stability: 85 °C (inactivation) [Escherichia coli, Haemophilus influenzae]
Cloning: expression of His-tagged truncated enzyme mutants in Escherichia coli strain BL21(DE3), complementation of rne null mutation of Escherichia coli strain KSL2000 [Haemophilus influenzae]; expression of His-tagged truncated enzyme mutants in strain BL21(DE3), complementation of rne null mutation of strain KSL2000 [Escherichia coli]
Purification: recombinant His-tagged truncated enzyme mutants from Escherichia coli strain BL21(DE3) by nickel affinity chromatography, dialysis and gel filtration [Haemophilus influenzae]; recombinant His-tagged truncated enzyme mutants from strain BL21(DE3) by nickel affinity chromatography, dialysis and gel filtration [Escherichia coli]
Names used: RNase E [Escherichia coli, Haemophilus influenzae]

Chandran, V.; Poljak, L.; Vanzo, N.F.; Leroy, A.; Miguel, R.N.; Fernandez-Recio, J.; Parkinson, J.; Burns, C.; Carpousis, A.J.; Luisi, B.F. Recognition and cooperation between the ATP-dependent RNA helicase RhlB and ribonuclease RNase E (2007), J. Mol. Biol., 367, 113-132.
Organisms: Escherichia coli
Natural substrates and products: single-stranded RNA + H2O -> ? (RhlB is an ATP-dependent motor that unfolds structured RNA for destruction by partner ribonucleases, RhlB associates with the essential endoribonuclease RNase E as part of the multi-enzyme RNA degradosome assembly, RNase E activates RhlB severalfold, determination and analysis of the specific protein interaction sites using limited protease digestion, domain cross-linking and homology modelling. The stoichiometry for RhlB-CTD/RNase E, residues 628-843, complex is 1:1, overview)
Substrates and products: single-stranded RNA + H2O -> ? (RNA substrate specificity of full-length and truncated RNase E in complex with RhlB, overview)
Metals and ions: Mg2+
Localisation: the enzyme is part of the degradosome
Variants: construction of truncated enzyme forms comprising residues 628-843 and 694-790
Subunits: domain structure, overview
Names used: RNase E

Davis, B.M.; Waldor, M.K. RNase E-dependent processing stabilizes MicX, a Vibrio cholerae sRNA (2007), Mol. Microbiol., 65, 373-385.
Organisms: Vibrio cholerae serotype O1
Natural substrates and products: MicX sRNA + H2O -> ? (cleavage involves protein Hfq)
Substrates and products: MicX + H2O -> ? (endonucleolytic cleavage, wild-type substrate, RNase E-dependent processing stabilizes MicX, a Vibrio cholerae sRNA); MicX_DELTA196-263 mutant + H2O -> ? (endonucleolytic cleavage, a truncated Vibrio cholerae sRNA); sRNA MicX_2-346 + H2O -> ? (a truncated Vibrio cholerae sRNA)
Names used: RNase E

Taghbalout, A.; Rothfield, L. RNase E and the other constituents of the RNA degradosome are components of the bacterial cytoskeleton (2007), Proc. Natl. Acad. Sci. USA, 104, 1667-1672.
Organisms: Escherichia coli
Protein: gene rne
Natural substrates and products: RNaseE, as the main component of the RNA degradosome of Escherichia coli, plays an essential role in RNA processing and decay
Localisation: cytoskeleton (RNase E and the other constituents of the RNA degradosome are components of the bacterial cytoskeleton, degradosome components, i.e. RNase E, helicase B, polynucleotide hosphorylase, and enolase, are organized as helical filamentous structures that coil around the length of the cell. Formation of the RNaseE cytoskeletal-like structure requires an internal domain of the protein that does not include the domains required for any of its known interactions or the minimal domain required for endonuclease activity, but is independent of MreB and MinD cytoskeletal structures, mechanism of assembly, overview); the enzyme is the main part of the RNA degradosome
Variants: the constructed rne mutant strains AT8, i.e. Prne-rne1-417, and AT14, i.e. Prne-rne1-659, show loss of the helical protein organization and reduced activity, AT8 cells grow slowly and show a defect in cell division as shown by a mixed population ranging from normal-length cells to long filaments, AT8 cells exhibit a chromosome segregation defect, phenotypes, overview
Cloning: gene rne, expression of wild-type and mutant enzymes in Escherichia coli and in the Saccharomyces cerevisiae two-hybrid system
Names used: RNase E